A KEGG ortholog group

## Pathways
map04900 (map04900)

## Diseases
Adrenocorticotropic hormone deficiency (H01011)

## Functional classification
KEGG Orthology (KO) > Brite Hierarchies > Protein families: genetic information processing > Transcription factors
Transcription factors > Eukaryotic type > Other transcription factors > T-box

Name of this ortholog: T-box protein 19
KEGG ortholog K10184
Symbol: TBX19

## Genes in model organisms
Homo sapiens (human): TBX19
Mus musculus (house mouse): Tbx19
Rattus norvegicus (rat): Tbx19
Danio rerio (zebrafish): tbx19

## References
Lamolet B et al. A pituitary cell-restricted T box factor, Tpit, activates POMC transcription in cooperation with Pitx homeoproteins. Cell 104:849-59 (2001) doi:10.1016/S0092-8674(01)00282-3
